Organism: Homo sapiens
Source: TCDB, family

Members (4):
- LYNX1, LYPD6B, SLURP1, SLURP2

Category: Ly-6 Neurotoxin-like Protein1 Precursor (Lynx1)